ZKSCAN3: innate immunity interactions
Curated in InnateDB. Organism: Homo sapiens.

ZNF396 interacts with ZKSCAN3 (physical association). anti tag coimmunoprecipitation, epithelial cell, embryonic kidney cell line, PMID 26186194
ZNF397 interacts with ZKSCAN3 (physical association). anti tag coimmunoprecipitation, epithelial cell, embryonic kidney cell line, PMID 26186194
ZNF434 interacts with ZKSCAN3 (physical association). anti tag coimmunoprecipitation, epithelial cell, embryonic kidney cell line, PMID 26186194
ZNF444 interacts with ZKSCAN3 (physical association). anti tag coimmunoprecipitation, epithelial cell, embryonic kidney cell line, PMID 26186194
ZSCAN20 interacts with ZKSCAN3 (physical association). anti tag coimmunoprecipitation, epithelial cell, embryonic kidney cell line, PMID 26186194